HAO1: pathway-derived functional interactions
Reactome functional interaction network. Organism: Homo sapiens.

- HAO1 is functionally linked, without direction, to [same complex, shared input] PEX10, PEX12, PEX13, PEX14, PEX2, PEX5.